Overview of lipid remodeling in yeast during acid adaptation, where heavy arrows indicate enhanced biosynthesis
Changes in lipid metabolism convey acid tolerance in Saccharomyces cerevisiae. Zhong-peng Guo, et al. Biotechnol Biofuels. 2018;11:297. PMC6206931, F6

Overview of lipid remodeling in yeast during acid adaptation, where heavy arrows indicate enhanced biosynthesis. Model created from the data available for S. cerevisiae. Abbreviations used for major metabolic intermediates are: G3P glycerol-3-phosphate, CDP-DAG cytidine diphosphate-diacylglycerol, TAGs triacylglycerols, STEs steryl esters, PA phosphatidic acid, PC phosphatidylcholine, CL cardiolipin, PE phosphatidylethanolamine, PI phosphatidylinositol, PS phosphatidylserine, ES ergosterol, FFA free fatty acids, LC-FAs long-chain fatty acids, MC-FAs medium-chain fatty acids. Key gene names refer to the following encoded enzymatic activities: SCT glycerol-3-phosphate acyltransferase, SLC LPA acyltransferase, ACC acetyl-CoA carboxylase, ARE acyl-CoA:cholesterol acyltransferase, DGA acyl-CoA:DAG acyltransferase, FAS fatty acid synthetase, LRO phospholipid:diacylglycerol acyltransferase, MFE multifunctional enzyme, PAP phosphatidate phosphatase, FAA fatty acyl-CoA synthetase, PIS phosphatidylinositol synthase, PSS phosphatidylserine synthase, PSD phosphatidylserine decarboxylase, EKI ethanolamine kinase, CKI choline kinase, ERG1 squalene epoxidase, ERG6 squalene reductase, POT thiolase, POX acyl-CoA oxidase, PXA peroxisomal acyl-CoA transporter, TGL triacylglycerol lipase. The changes in the expression levels of several key genes (inside the dark blue box) were verified by qPCR. The arrows with dashed lines indicate that multiple reactions are involved in the corresponding synthetic pathway

Possible Homo sapiens genes, matched automatically to the figure's text: ID2, PAH, PSD2, POT1
